MNXR119157: reaction in the MetaNetX namespace

Reaction: hydrogen sulfide (MNXM1366460) + H(+) (MNXM1) + 2-aminoprop-2-enoate (MNXM734499) = L-cysteine (MNXM738068)
Mass and charge balanced.
Compounds:
- hydrogen sulfide (MNXM1366460; chebi:29919), HS, charge -1, SMILES [H][S-]
- H(+) (MNXM1; mnx:PROTON), H, charge 1, SMILES [H+]
- 2-aminoprop-2-enoate (MNXM734499; chebi:76565), C3H5NO2, charge 0, SMILES C=C([NH3+])C(=O)[O-]
- L-cysteine (MNXM738068; chebi:35235), C3H7NO2S, charge 0, SMILES [NH3+][C@@H](CS)C(=O)[O-]

The same reaction in each source database:
- MetaCyc RXN-15129: L-cysteine => 2-aminoprop-2-enoate + hydrogen sulfide
- Rhea 43036: L-cysteine = 2-aminoprop-2-enoate + hydrogen sulfide + H(+)
- ModelSEED rxn47875: L-Cysteine = H+ + H2S + Dehydroalanine
